Organism: Brucella abortus (strain S19)

Sub-pathway: succinate from succinyl-CoA (ligase route)
Step 1 of 1: Succinate--CoA ligase [ADP-forming] subunit beta, gene sucC (BAbS19_I18070), UniProt B2S880, EC 6.2.1.5
  succinyl-CoA + ADP + phosphate => succinate + ATP + CoA [RHEA:17661]
  succinyl-CoA + GDP + phosphate => GTP + succinate + CoA [RHEA:22120]
  Cofactors: Mg(2+)
  Evidence for the pathway: by sequence model

Pathway: tricarboxylic acid cycle (carbohydrate metabolism) in Brucella abortus (strain S19).
